MNXR207309: reaction in the MetaNetX namespace

Reaction: PMF [side 1] + L-citrulline [side 2] + L-ornithine [side 1] = PMF [side 2] + L-citrulline [side 1] + L-ornithine [side 2]
Mass and charge balanced. Transport between compartments.

The same reaction in each source database:
- VMH r2412: h [cytosol] + Ornithine [cytosol] + L-citrulline [mitochondrion] => h [mitochondrion] + Ornithine [mitochondrion] + L-citrulline [cytosol]
